Majin (MGI:MGI:1923913)
GO-CAM causal activity model. Organism: Mus musculus.

Annotated activities:
- Majin acts causally upstream of or within homologous chromosome pairing at meiosis [genetic interaction: PMID 30718482]
- Majin acts causally upstream of or within meiotic attachment of telomere to nuclear envelope [genetic interaction: PMID 30718482]
- Majin acts causally upstream of or within double-strand break repair involved in meiotic recombination [genetic interaction: PMID 30718482]
- Majin acts causally upstream of or within meiotic cell cycle process [mutant phenotype: PMID 34326397]
- Majin acts causally upstream of or within spermatogenesis [mutant phenotype: PMID 34326397]
- Majin acts causally upstream of or within oogenesis [mutant phenotype: PMID 34326397]
- Majin has protein binding; input Terb2 [physical interaction: PMID 30718482]
Other statements:
- Majin (located in chromosome, telomeric region (part of spermatocyte; existence starts and ends during pachytene)) [direct assay: PMID 28031483]
- Majin (located in nuclear envelope (part of spermatocyte; existence starts and ends during pachytene)) [direct assay: PMID 28031483]
- Majin (located in nuclear membrane) [sequence orthology: PMID 30718482]